ZDB-PUB-200429-11
GO-CAM causal activity model. Organism: Danio rerio.

Activities:
1. activity of dmd [mutant phenotype: PMID 32343037]
   is causally upstream of or within striated muscle cell development [mutant phenotype: PMID 32343037]
Other statements:
- dmd
- molecular_function
- striated muscle cell development

Gene products: dmd